SynGO synapse annotation of Gnao1
Organism: Mus musculus
Type: Gene Ontology causal activity model
Rationale: Figure 3,5,6: pre- and post-embedding immunogold of cerebellar Purkinje cells showed GαO (GNAO1) was localized to postsynapses (mostly membrane, when PSD localized at its edges, some cytoplasmic) and to a lesser extend presynapses (mostly membrane, some cytoplasmic). Overall, the synaptic location of Gαo represented a small proportion compared to that located along the extrasynaptic plasma membrane and cytoplasmic sites. Authors note that this coincides with previous reporting on GABAb receptor localization, and showed that Gαo and GABAB1 were observed at PSDs of excitatory synapses and extrasynaptic sites between PC spines (s) and parallel fibers (pf), many times very close to each other.. Experimental description: M&M: "Four adult male C57BL/6J mice obtained from Charles River Laboratories" antibody: rabbit anti-Gαo polyclonal (ref#ab154001; Recombinant fragment corresponding to Human GNAO1 aa 104-338; Abcam, Cambridge, United Kingdom)
Gene products: Gnao1

Annotated activities:
1. activity of Gnao1 [electron microscopy, immunodetection assay: PMID 34248508]
   occurs in: presynaptic membrane (part of glutamatergic synapse (part of cerebellum)) [PMID 34248508]
2. activity of Gnao1 [electron microscopy, immunodetection assay: PMID 34248508]
   occurs in: presynaptic membrane (part of parallel fiber to Purkinje cell synapse) [PMID 34248508]
3. activity of Gnao1 [electron microscopy, immunodetection assay: PMID 34248508]
   occurs in: presynaptic membrane (part of GABA-ergic synapse (part of cerebellum)) [PMID 34248508]